CCL15-CCL14 (Homo sapiens): relations recorded in Comparative Toxicogenomics Database

CCL15-CCL14 is affected by benzo[a]pyrene [PMID 27901495]; valproic acid [PMID 29154799].